# SUFU
Organism: Homo sapiens
Identifier: Q9UMX1
Protein name: Suppressor of fused homolog

Regulation collected from pathway and interaction resources:
- GSK3B (Glycogen synthase kinase-3 beta) activates SUFU [ACSN, PhosphoSite, REACH, SignaLink3, Sparser, iPTMnet; PMID 10671551, 11274345, 12040186, 12615961, 16039586, 16371461, 16611981, 17052453, 17444818, 18455992, 19575820, 19797085, 20080742, 20537194, 21317289, 27234298, 31429406, 31506943, 32826873]
- BTRC (F-box/WD repeat-containing protein 1A) acts on SUFU [ACSN, HPRD, SPIKE; PMID 12820959, 15071497, 15340381, 15688063, 16371461, 16611981, 16651270, 17053147, 18813803, 19797085, 10564661, 16189514]
- FBXW11 (F-box/WD repeat-containing protein 11) activates SUFU [ACSN, SIGNOR; PMID 12820959, 15071497, 15340381, 15688063, 16371461, 16611981, 16651270, 17053147, 18813803, 19797085, 10564661]
- SMO (Protein smoothened) inhibits (majority of sources) or activates SUFU [ACSN, KEGG, SIGNOR, Wang; PMID 17641202, 17688959, 18820483, 18997815, 19549984, 19592253, 20016067, 20643644, 20956384, 21209912, 22114142]
- PRKACA (cAMP-dependent protein kinase catalytic subunit alpha) activates SUFU [ACSN, PhosphoSite, SIGNOR, SignaLink3, iPTMnet; PMID 16611981, 20027184, 21209912, 21317289, 27234298, 29371981, 23337587, 14611647, 23331499]
- SUFU (Suppressor of fused homolog) activates SUFU [HINT, HPRD, NetPath, SIGNOR; PMID 10564661, 14611647, 15367681, 24217340, 11960000, 12426310]
- STK36 (Serine/threonine-protein kinase 36) activates SUFU [ACSN, CancerCellMap, Cui2007, HPRD, Lit-BM-17, NetPath, PhosphoPoint, SPIKE, Wang; PMID 11960000, 10806483, 25241761, 17145710]
- UBE2D1 (Ubiquitin-conjugating enzyme E2 D1) acts on SUFU [ACSN, Cui2007, Wang; PMID 12820959, 15340381, 15668399, 18997815]
- UBE3A (Ubiquitin-protein ligase E3A) acts on SUFU [ACSN, Cui2007, Wang; PMID 16925947, 18298802, 18997815]
- FBXL17 (F-box/LRR-repeat protein 17) inhibits SUFU [HINT, SIGNOR; PMID 27234298, 31560077]
- MTSS1 (Protein MTSS 1) activates SUFU [SIGNOR, SignaLink3; PMID 15545630, 23331499]
- NEK2 (Serine/threonine-protein kinase Nek2) activates SUFU [SIGNOR, Sparser; PMID 31429406, 27297360]
- LNX1 (E3 ubiquitin-protein ligase LNX) inhibits SUFU [SIGNOR; PMID 33608498]
- RAB23 (Ras-related protein Rab-23) activates SUFU [SignaLink3; PMID 22365972]
- Signalling regulators without a cited paper, each activates SUFU: ARRB2, RPS6KL1 [Wang]; MAP3K19, RPS6KA4, WNK1 [PhosphoNetworks, Wang]
- GLI1 (Transcription activator GLI1) represses transcription of SUFU [TFactS; PMID 19095649]
- hsa-miR-378;hsa-miR-378* targets the mRNA of SUFU [miRTarBase; PMID 18077375, 31692053]
- hsa-miR-150 targets the mRNA of SUFU [miRTarBase; PMID 33848981]
- hsa-miR-20b* targets the mRNA of SUFU [miRTarBase; PMID 33884032]
- hsa-miR-324-5p targets the mRNA of SUFU [miRTarBase; PMID 33017570]
- hsa-miR-378a-3p targets the mRNA of SUFU [miRTarBase; PMID 33759282]
- Small molecules without a cited paper, each acts on SUFU: 24775005 [CancerDrugsDB]
- Ubiquitination at Lys59 by LNX1 [SIGNOR; PMID 33608498]
- Phosphorylation at Ser342 by GSK3B [PhosphoSite, REACH, Sparser; PMID 21317289, 27234298, 31429406, 32826873]; PRKACA [SIGNOR; PMID 21317289, 23337587]
- Phosphorylation at Ser346 by PRKACA [PhosphoSite, SIGNOR; PMID 21317289, 23337587]
- Ubiquitination at Lys470 by LNX1 [SIGNOR; PMID 33608498]
- Binding partners, no direction known: BFSP2 [HINT, HuRI, IntAct; PMID 33961781, 32296183]; GAB2 [Cui2007, Wang]; HDX [HuRI, IntAct; PMID 20211142, 32296183]; HMGA1 [HPRD, SPIKE; PMID 14611647, 16189514]; LGALS3 [HPRD, SPIKE; PMID 14611647, 16189514]; MID1IP1 [HINT, HPRD, IntAct, SPIKE; PMID 33961781, 16189514]; PEX26 [HPRD, InnateDB, SPIKE; PMID 16189514]; PLD2 [Cui2007, Wang]; QPRT [HPRD, SPIKE; PMID 16189514]; RALB [Cui2007, Wang]; RCN3 [HPRD, HuRI, InnateDB, IntAct, SPIKE; PMID 16189514, 32296183]; SIN3A [NetPath, Wang; PMID 11960000]; ZNF263 [HPRD, SPIKE; PMID 16189514]; ZNF446 [HPRD, HuRI, IntAct, SPIKE; PMID 16189514, 32296183, 17145710]; ZNF747 [HINT, IntAct; PMID 33961781, 20211142, 25416956, 31515488]; ZNF764 [HINT, HPRD, HuRI, IntAct, SPIKE; PMID 31403225, 33961781, 16189514, 32296183, 17145710]; ZSCAN18 [HINT, HuRI, IntAct; PMID 33961781, 32296183]

Intercellular roles and location: intracellular
SIGNOR pathways: Sonic Hedgehog
NetPath pathways: Hedgehog
SignaLink pathways: Hedgehog